Curated chemical-gene interactions, Comparative Toxicogenomics Database (part 55 of 72)
Organism: Homo sapiens

- [Air Pollutants results in increased abundance of the compound] which results in increased expression of SPEF1 mRNA (PMID 37586242)
- [Vehicle Emissions results in increased abundance of the compound] which affects the expression of SPG11 mRNA (PMID 36877189)
- [Air Pollutants results in increased abundance of the compound] which results in decreased expression of SPHK1 mRNA (PMID 37586242)
- [Air Pollutants results in increased abundance of the compound] which results in increased expression of SPHK1 mRNA (PMID 38156290)
- [[Gasoline co-treated with 1-Butanol] results in increased abundance of [the compound co-treated with Polycyclic Aromatic Hydrocarbons]] which results in increased expression of SPHK1 mRNA (PMID 29432896)
- [[Gasoline co-treated with Ethanol] results in increased abundance of [the compound co-treated with Polycyclic Aromatic Hydrocarbons]] which results in increased expression of SPHK1 mRNA (PMID 29432896)
- [[Gasoline co-treated with isobutyl alcohol] results in increased abundance of [the compound co-treated with Polycyclic Aromatic Hydrocarbons]] which results in increased expression of SPHK1 mRNA (PMID 29432896)
- [Gasoline results in increased abundance of [the compound co-treated with Polycyclic Aromatic Hydrocarbons]] which results in increased expression of SPHK1 mRNA (PMID 29432896)
- oxidized-L-alpha-1-palmitoyl-2-arachidonoyl-sn-glycero-3-phosphorylcholine promotes the reaction [the compound affects the expression of SPHK1 mRNA] (PMID 17655762)
- the compound promotes the reaction [oxidized-L-alpha-1-palmitoyl-2-arachidonoyl-sn-glycero-3-phosphorylcholine affects the expression of SPHK1 mRNA] (PMID 17655762)
- [[Gasoline co-treated with isobutyl alcohol] results in increased abundance of [the compound co-treated with Polycyclic Aromatic Hydrocarbons]] which results in decreased expression of SPHK2 mRNA (PMID 29432896)
- [Air Pollutants results in increased abundance of the compound] which results in increased expression of SPI1 mRNA (PMID 37586242)
- [Air Pollutants results in increased abundance of the compound] which results in decreased expression of SPIN4 mRNA (PMID 37586242)
- 3-(4-methylphenylsulfonyl)-2-propenenitrile inhibits the reaction [the compound results in increased expression of SPINK5 mRNA] (PMID 29753051)
- [Air Pollutants results in increased abundance of the compound] which results in decreased expression of SPINK5 mRNA (PMID 38156290)
- [[Vehicle Emissions results in decreased abundance of the compound] which co-treated with Allergens] results in increased expression of SPINK5 mRNA (PMID 38851342)
- [[Gasoline co-treated with 1-Butanol] results in increased abundance of [the compound co-treated with Polycyclic Aromatic Hydrocarbons]] which results in increased expression of SPINT1 mRNA (PMID 29432896)
- [[Gasoline co-treated with 1-Butanol] results in increased abundance of [the compound co-treated with Polycyclic Aromatic Hydrocarbons]] which results in increased expression of SPINT2 mRNA (PMID 29432896)
- [[Gasoline co-treated with Ethanol] results in increased abundance of [the compound co-treated with Polycyclic Aromatic Hydrocarbons]] which results in increased expression of SPINT2 mRNA (PMID 29432896)
- [Air Pollutants results in increased abundance of the compound] which results in increased expression of SPIRE1 mRNA (PMID 38156290)
- [Air Pollutants results in increased abundance of the compound analog] which results in increased expression of SPMIP4 mRNA (PMID 38156290)
- [Air Pollutants results in increased abundance of the compound] which results in increased expression of SPMIP4 mRNA (PMID 38156290)
- [Air Pollutants results in increased abundance of the compound analog] which results in decreased expression of SPMIP8 mRNA (PMID 38156290)
- [Air Pollutants results in increased abundance of the compound] which results in decreased expression of SPMIP8 mRNA (PMID 38156290)
- [Air Pollutants results in increased abundance of the compound] which results in increased expression of SPN mRNA (PMID 37586242)
- [[Gasoline co-treated with 1-Butanol] results in increased abundance of [the compound co-treated with Polycyclic Aromatic Hydrocarbons]] which results in increased expression of SPOCD1 mRNA (PMID 29432896)
- [[Gasoline co-treated with Ethanol] results in increased abundance of [the compound co-treated with Polycyclic Aromatic Hydrocarbons]] which results in increased expression of SPOCD1 mRNA (PMID 29432896)
- [Gasoline results in increased abundance of [the compound co-treated with Polycyclic Aromatic Hydrocarbons]] which results in increased expression of SPOCD1 mRNA (PMID 29432896)
- [Air Pollutants results in increased abundance of the compound] which results in decreased expression of SPOCK1 mRNA (PMID 37586242)
- [Air Pollutants results in increased abundance of the compound] which results in increased expression of SPOCK2 mRNA (PMID 37586242)
- [Air Pollutants results in increased abundance of the compound] which results in decreased expression of SPOPL mRNA (PMID 37586242)
- [[Gasoline co-treated with 1-Butanol] results in increased abundance of [the compound co-treated with Polycyclic Aromatic Hydrocarbons]] which results in decreased expression of SPOUT1 mRNA (PMID 29432896)
- [Air Pollutants results in increased abundance of the compound] which results in increased expression of and results in increased secretion of SPP1 protein (PMID 30682754)
- [Air Pollutants results in increased abundance of the compound] which results in decreased expression of SPPL2A mRNA (PMID 37586242)
- [Air Pollutants results in increased abundance of the compound analog] which results in increased expression of SPRED1 mRNA (PMID 38156290)
- [Air Pollutants results in increased abundance of the compound] which results in decreased expression of SPRED1 mRNA (PMID 37586242)
- [Air Pollutants results in increased abundance of the compound] which results in increased expression of SPRED1 mRNA (PMID 38156290)
- [Air Pollutants results in increased abundance of the compound analog] which results in increased expression of SPRED2 mRNA (PMID 38156290)
- [Air Pollutants results in increased abundance of the compound] which results in increased expression of SPRED2 mRNA (PMID 38156290)
- [Air Pollutants results in increased abundance of the compound analog] which results in increased expression of SPRED3 mRNA (PMID 38156290)
- [Air Pollutants results in increased abundance of the compound] which results in increased expression of SPRED3 mRNA (PMID 38156290)
- [Air Pollutants results in increased abundance of the compound] which results in increased expression of SPRR1A mRNA (PMID 37586242)
- [Air Pollutants results in increased abundance of the compound] which results in decreased expression of SPRR1B mRNA (PMID 38156290)
- [Vehicle Emissions results in increased abundance of the compound] inhibits the reaction [Allergens results in increased expression of SPRR3 mRNA] (PMID 38851342)
- [Air Pollutants results in increased abundance of the compound] which results in decreased expression of SPRTN mRNA (PMID 37586242)
- [Air Pollutants results in increased abundance of the compound analog] which results in decreased expression of SPRY1 mRNA (PMID 38156290)
- [[Gasoline co-treated with Ethanol] results in increased abundance of [the compound co-treated with Polycyclic Aromatic Hydrocarbons]] which results in decreased expression of SPRY1 mRNA (PMID 29432896)
- [Vehicle Emissions results in increased abundance of the compound] which results in decreased expression of SPRY1 mRNA (PMID 38156290)
- [Air Pollutants results in increased abundance of the compound analog] which results in decreased expression of SPRY2 mRNA (PMID 38156290)
- [Air Pollutants results in increased abundance of the compound] which results in decreased expression of SPRY2 mRNA (PMID 37586242, 38156290)
- [[Gasoline co-treated with isobutyl alcohol] results in increased abundance of [the compound co-treated with Polycyclic Aromatic Hydrocarbons]] which results in increased expression of SPRY2 mRNA (PMID 29432896)
- [Air Pollutants results in increased abundance of the compound analog] which results in increased expression of SPRY4 mRNA (PMID 38156290)
- [Air Pollutants results in increased abundance of the compound] which results in increased expression of SPRY4 mRNA (PMID 38156290)
- [Air Pollutants results in increased abundance of the compound] which results in increased expression of SPRY4-AS1 mRNA (PMID 38156290)
- [[Gasoline co-treated with 1-Butanol] results in increased abundance of [the compound co-treated with Polycyclic Aromatic Hydrocarbons]] which results in increased expression of SPSB1 mRNA (PMID 29432896)
- [[Gasoline co-treated with 1-Butanol] results in increased abundance of [the compound co-treated with Polycyclic Aromatic Hydrocarbons]] which results in increased expression of SPTAN1 mRNA (PMID 29432896)
- [Gasoline results in increased abundance of [the compound co-treated with Polycyclic Aromatic Hydrocarbons]] which results in increased expression of SPTAN1 mRNA (PMID 29432896)
- [[Vehicle Emissions results in increased abundance of the compound] which co-treated with Allergens] results in decreased expression of SPTAN1 mRNA (PMID 38851342)
- [Air Pollutants results in increased abundance of the compound] which results in decreased expression of SPTLC1 mRNA (PMID 37586242)
- [Air Pollutants results in increased abundance of the compound analog] which results in decreased expression of SPTLC3 mRNA (PMID 38156290)
- [Air Pollutants results in increased abundance of the compound] which results in decreased expression of SPTLC3 mRNA (PMID 38156290)
- [Air Pollutants results in increased abundance of the compound] which results in decreased expression of SPTSSA mRNA (PMID 37586242)
- [Air Pollutants results in increased abundance of the compound] which results in decreased expression of SPTY2D1 mRNA (PMID 37586242)
- [[Gasoline co-treated with Ethanol] results in increased abundance of [the compound co-treated with Polycyclic Aromatic Hydrocarbons]] which results in decreased expression of SQLE mRNA (PMID 29432896)
- [Gasoline results in increased abundance of [the compound co-treated with Polycyclic Aromatic Hydrocarbons]] which results in decreased expression of SQLE mRNA (PMID 29432896)
- [Vehicle Emissions results in increased abundance of the compound] which results in decreased expression of SQLE mRNA (PMID 36877189)
- [Vehicle Emissions results in increased abundance of the compound] which results in decreased expression of SQOR mRNA (PMID 36877189)
- 3-methyladenine inhibits the reaction [the compound results in increased expression of SQSTM1 protein] (PMID 29781141)
- 4-phenylbutyric acid inhibits the reaction [the compound results in decreased expression of SQSTM1 protein] (PMID 36700298)
- Acetylcysteine inhibits the reaction [[Vehicle Emissions results in increased abundance of the compound] which results in increased expression of SQSTM1 mRNA] (PMID 32525552)
- [Air Pollutants results in increased abundance of the compound analog] which results in increased expression of SQSTM1 mRNA (PMID 38156290)
- [Air Pollutants results in increased abundance of the compound] which results in increased expression of SQSTM1 mRNA (PMID 38156290)
- Ascorbic Acid inhibits the reaction [[Vehicle Emissions results in increased abundance of the compound] which results in increased expression of SQSTM1 mRNA] (PMID 32525552)
- oxidized-L-alpha-1-palmitoyl-2-arachidonoyl-sn-glycero-3-phosphorylcholine promotes the reaction [the compound affects the expression of SQSTM1 mRNA] (PMID 17655762)
- the compound promotes the reaction [oxidized-L-alpha-1-palmitoyl-2-arachidonoyl-sn-glycero-3-phosphorylcholine affects the expression of SQSTM1 mRNA] (PMID 17655762)
- [Vehicle Emissions results in increased abundance of the compound] which results in increased expression of SQSTM1 mRNA (PMID 32525552)
- [Vehicle Emissions results in increased abundance of the compound] which results in increased expression of SQSTM1 protein (PMID 28013216, 32525552)
- 2-methyl-2H-pyrazole-3-carboxylic acid (2-methyl-4-o-tolylazophenyl)amide inhibits the reaction [the compound results in decreased expression of SRA1 mRNA] (PMID 28655636)
- [Air Pollutants results in increased abundance of the compound] which results in decreased expression of SRBD1 mRNA (PMID 37586242)
- [Air Pollutants results in increased abundance of the compound] which results in increased expression of SRC mRNA (PMID 37586242)
- [Air Pollutants results in increased abundance of the compound] which results in decreased expression of SRD5A1 mRNA (PMID 37586242)
- [Air Pollutants results in increased abundance of the compound] which results in decreased expression of SREK1IP1 mRNA (PMID 37586242)
- [Air Pollutants results in increased abundance of the compound] which results in decreased expression of SRFBP1 mRNA (PMID 37586242)
- [Air Pollutants results in increased abundance of the compound analog] which results in decreased expression of SRGAP3 mRNA (PMID 38156290)
- [Air Pollutants results in increased abundance of the compound] which results in decreased expression of SRGAP3 mRNA (PMID 38156290)
- [Air Pollutants results in increased abundance of the compound] which results in decreased expression of SRGN mRNA (PMID 38200189)
- [Air Pollutants results in increased abundance of the compound] which results in decreased expression of SRI mRNA (PMID 37586242)
- [Air Pollutants results in increased abundance of the compound] which results in increased expression of SRM mRNA (PMID 38156290)
- [Air Pollutants results in increased abundance of the compound] which results in increased expression of SRP14-DT mRNA (PMID 38156290)
- 2-methyl-2H-pyrazole-3-carboxylic acid (2-methyl-4-o-tolylazophenyl)amide inhibits the reaction [the compound results in increased expression of SRP19 mRNA] (PMID 28655636)
- [Gasoline results in increased abundance of [the compound co-treated with Polycyclic Aromatic Hydrocarbons]] which results in increased expression of SRP19 mRNA (PMID 29432896)
- [Air Pollutants results in increased abundance of the compound] which results in increased expression of SRP54 mRNA (PMID 34015297)
- [[Gasoline co-treated with Ethanol] results in increased abundance of [the compound co-treated with Polycyclic Aromatic Hydrocarbons]] which results in decreased expression of SRP54 mRNA (PMID 29432896)
- [[Gasoline co-treated with isobutyl alcohol] results in increased abundance of [the compound co-treated with Polycyclic Aromatic Hydrocarbons]] which results in decreased expression of SRP54 mRNA (PMID 29432896)
- [Air Pollutants results in increased abundance of the compound] which results in decreased expression of SRP68 mRNA (PMID 37586242)
- [Air Pollutants results in increased abundance of the compound] which results in decreased expression of SRP9 mRNA (PMID 37586242)
- [[Gasoline co-treated with Ethanol] results in increased abundance of [the compound co-treated with Polycyclic Aromatic Hydrocarbons]] which results in decreased expression of SRP9 mRNA (PMID 29432896)
- [[Gasoline co-treated with isobutyl alcohol] results in increased abundance of [the compound co-treated with Polycyclic Aromatic Hydrocarbons]] which results in decreased expression of SRP9P1 mRNA (PMID 29432896)
- [Air Pollutants results in increased abundance of the compound] which results in decreased expression of SRPK3 mRNA (PMID 38200189)
- [Air Pollutants results in increased abundance of the compound] which results in increased expression of SRPRA mRNA (PMID 37586242, 38156290)
- [Vehicle Emissions results in increased abundance of the compound] which results in decreased expression of SRPRA mRNA (PMID 36877189)
- [Air Pollutants results in increased abundance of the compound] which results in increased expression of SRPRB mRNA (PMID 38156290)
- [Air Pollutants results in increased abundance of the compound] which results in decreased expression of SRPX mRNA (PMID 37586242)
- [Air Pollutants results in increased abundance of the compound analog] which results in increased expression of SRR mRNA (PMID 38156290)
- [Air Pollutants results in increased abundance of the compound] which results in decreased expression of SRR mRNA (PMID 37586242)
- [Air Pollutants results in increased abundance of the compound] which results in decreased expression of SRRD mRNA (PMID 37586242)
- [Air Pollutants results in increased abundance of the compound] which results in increased expression of SRRM2 mRNA (PMID 35653832, 37586242)
- [Air Pollutants results in increased abundance of the compound] which results in decreased expression of SRSF10 mRNA (PMID 37586242)
- [Air Pollutants results in increased abundance of the compound] which results in increased expression of SRSF11 mRNA (PMID 35653832)
- [Air Pollutants results in increased abundance of the compound analog] which results in increased expression of SRSF12 mRNA (PMID 38156290)
- [Air Pollutants results in increased abundance of the compound] which results in increased expression of SRSF12 mRNA (PMID 38156290)
- [Vehicle Emissions results in increased abundance of the compound] which results in increased expression of SRSF2 mRNA (PMID 36877189)
- [Air Pollutants results in increased abundance of the compound] which results in decreased expression of SRSF3P2 mRNA (PMID 38200189)
- [Gasoline results in increased abundance of [the compound co-treated with Polycyclic Aromatic Hydrocarbons]] which results in increased expression of SRSF5 mRNA (PMID 29432896)
- [Vehicle Emissions results in increased abundance of the compound] which results in increased expression of SRSF5 mRNA (PMID 36877189)
- [Air Pollutants results in increased abundance of the compound] which results in decreased expression of SRSF7 mRNA (PMID 37586242)
- [Air Pollutants results in increased abundance of the compound] which results in increased expression of SRXN1 mRNA (PMID 38200189)
- [[Gasoline co-treated with 1-Butanol] results in increased abundance of [the compound co-treated with Polycyclic Aromatic Hydrocarbons]] which results in increased expression of SRXN1 mRNA (PMID 29432896)
- [Gasoline results in increased abundance of [the compound co-treated with Polycyclic Aromatic Hydrocarbons]] which results in increased expression of SRXN1 mRNA (PMID 29432896)
- [[Gasoline co-treated with Ethanol] results in increased abundance of [the compound co-treated with Polycyclic Aromatic Hydrocarbons]] which results in decreased expression of SS18L2 mRNA (PMID 29432896)
- [[Gasoline co-treated with Ethanol] results in increased abundance of [the compound co-treated with Polycyclic Aromatic Hydrocarbons]] which results in decreased expression of SSBP1 mRNA (PMID 29432896)
- [Air Pollutants results in increased abundance of the compound] which results in decreased expression of SSBP2 mRNA (PMID 38156290)
- [Air Pollutants results in increased abundance of the compound] which results in decreased expression of SSBP3 mRNA (PMID 38156290)
- [Air Pollutants results in increased abundance of the compound] which results in increased expression of SSBP3 mRNA (PMID 37586242)
- [Air Pollutants results in increased abundance of the compound] which results in decreased expression of SSBP4 mRNA (PMID 38156290)
- [Air Pollutants results in increased abundance of the compound] which results in decreased expression of SSH3 mRNA (PMID 38156290)
- [Air Pollutants results in increased abundance of the compound] which results in decreased expression of SSNA1 mRNA (PMID 38156290)
- [Air Pollutants results in increased abundance of the compound] which results in decreased expression of SSPN mRNA (PMID 37586242)
- 2-methyl-2H-pyrazole-3-carboxylic acid (2-methyl-4-o-tolylazophenyl)amide inhibits the reaction [the compound results in increased expression of SSR1 mRNA] (PMID 28655636)
- [Vehicle Emissions results in increased abundance of the compound] which results in decreased expression of SSR2 mRNA (PMID 36877189)
- [Air Pollutants results in increased abundance of the compound] which results in decreased expression of SSR4 mRNA (PMID 37586242)
- [Air Pollutants results in increased abundance of the compound] which results in decreased expression of SSTR1 mRNA (PMID 38156290)
- [Air Pollutants results in increased abundance of the compound] which results in increased expression of SSTR5 mRNA (PMID 37586242)
- [Air Pollutants results in increased abundance of the compound] which results in increased expression of SSU72 mRNA (PMID 34015297)
- [[Vehicle Emissions results in increased abundance of the compound] which co-treated with Allergens] results in decreased expression of SSUH2 mRNA (PMID 38851342)
- [Air Pollutants results in increased abundance of the compound] which results in decreased expression of SSX2IP mRNA (PMID 37586242)
- [[Gasoline co-treated with 1-Butanol] results in increased abundance of [the compound co-treated with Polycyclic Aromatic Hydrocarbons]] which results in increased expression of ST14 mRNA (PMID 29432896)
- [[Gasoline co-treated with Ethanol] results in increased abundance of [the compound co-treated with Polycyclic Aromatic Hydrocarbons]] which results in increased expression of ST14 mRNA (PMID 29432896)
- [[Gasoline co-treated with isobutyl alcohol] results in increased abundance of [the compound co-treated with Polycyclic Aromatic Hydrocarbons]] which results in increased expression of ST14 mRNA (PMID 29432896)
- [Air Pollutants results in increased abundance of the compound] which results in decreased expression of ST20-AS1 mRNA (PMID 37586242)
- [Vehicle Emissions results in increased abundance of the compound] which results in decreased expression of ST3GAL4 mRNA (PMID 36877189)
- [Air Pollutants results in increased abundance of the compound analog] which results in decreased expression of ST3GAL5 mRNA (PMID 38156290)
- [Air Pollutants results in increased abundance of the compound] which results in decreased expression of ST3GAL5 mRNA (PMID 38156290)
- [Gasoline results in increased abundance of [the compound co-treated with Polycyclic Aromatic Hydrocarbons]] which results in decreased expression of ST3GAL5 mRNA (PMID 29432896)
- [Air Pollutants results in increased abundance of the compound] which results in decreased expression of ST3GAL6 mRNA (PMID 37586242, 38156290)
- [Air Pollutants results in increased abundance of the compound] which results in decreased expression of ST6GAL1 mRNA (PMID 38156290)
- [Air Pollutants results in increased abundance of the compound] which results in increased expression of ST6GAL1 mRNA (PMID 37586242)
- [Vehicle Emissions results in increased abundance of the compound] which results in increased expression of ST6GAL1 mRNA (PMID 36877189)
- [Air Pollutants results in increased abundance of the compound analog] which results in decreased expression of ST6GALNAC1 mRNA (PMID 38156290)
- [Air Pollutants results in increased abundance of the compound] which results in decreased expression of ST6GALNAC1 mRNA (PMID 38156290)
- [Air Pollutants results in increased abundance of the compound] which affects the expression of ST6GALNAC4 mRNA (PMID 35248564)
- [Air Pollutants results in increased abundance of the compound] which results in decreased expression of ST6GALNAC5 mRNA (PMID 37586242, 38156290)
- [Air Pollutants results in increased abundance of the compound] which results in increased expression of STAB1 mRNA (PMID 37586242)
- [Air Pollutants results in increased abundance of the compound] which results in decreased expression of STAC mRNA (PMID 37586242)
- [Air Pollutants results in increased abundance of the compound analog] which results in decreased expression of STAC2 mRNA (PMID 38156290)
- [Air Pollutants results in increased abundance of the compound] which results in decreased expression of STAC2 mRNA (PMID 38156290)
- [Air Pollutants results in increased abundance of the compound] which results in increased expression of STAG3 mRNA (PMID 35653832, 37586242)
- 2-methyl-2H-pyrazole-3-carboxylic acid (2-methyl-4-o-tolylazophenyl)amide inhibits the reaction [the compound results in decreased expression of STAG3L1 mRNA] (PMID 28655636)
- [Air Pollutants results in increased abundance of the compound] which results in decreased expression of STAM mRNA (PMID 37586242)
- [Air Pollutants results in increased abundance of the compound] which results in decreased expression of STAMBPL1 mRNA (PMID 37586242)
- [[Gasoline co-treated with 1-Butanol] results in increased abundance of [the compound co-treated with Polycyclic Aromatic Hydrocarbons]] which results in increased expression of STARD10 mRNA (PMID 29432896)
- [Air Pollutants results in increased abundance of the compound analog] which results in decreased expression of STARD13 mRNA (PMID 38156290)
- [Air Pollutants results in increased abundance of the compound] which results in decreased expression of STARD13 mRNA (PMID 38156290)
- [Vehicle Emissions results in increased abundance of the compound] which results in decreased expression of STARD3 mRNA (PMID 36877189)
- [Air Pollutants results in increased abundance of the compound] which results in decreased expression of STARD3NL mRNA (PMID 37586242)
- [Air Pollutants results in increased abundance of the compound] which results in decreased expression of STARD4 mRNA (PMID 37586242)
- [Air Pollutants results in increased abundance of the compound] which results in decreased expression of STARD7 mRNA (PMID 37586242)
- 3-(4-methylphenylsulfonyl)-2-propenenitrile inhibits the reaction [the compound results in increased phosphorylation of STAT3 protein] (PMID 31822346)
- 4-((3-bromophenyl)amino)-6,7-dimethoxyquinazoline inhibits the reaction [the compound results in increased phosphorylation of STAT3 protein] (PMID 17028263)
- Acetylcysteine inhibits the reaction [the compound results in increased phosphorylation of STAT3 protein] (PMID 29329563)
- [Air Pollutants results in increased abundance of the compound] which results in decreased methylation of STAT3 gene (PMID 36442402)
- [Air Pollutants results in increased abundance of the compound] which results in increased expression of STAT3 mRNA (PMID 36442402, 37586242)
- Butylated Hydroxyanisole inhibits the reaction [the compound results in increased phosphorylation of STAT3 protein] (PMID 17028263)
- Fluticasone inhibits the reaction [the compound results in increased phosphorylation of STAT3 protein] (PMID 31822346)
- the compound results in increased phosphorylation of and affects the localization of STAT3 protein (PMID 17028263)
- stattic inhibits the reaction [the compound results in increased phosphorylation of STAT3 protein] (PMID 39259283)
- tanshinone inhibits the reaction [the compound results in increased phosphorylation of STAT3 protein] (PMID 35304817)
- TNF protein inhibits the reaction [Fluticasone inhibits the reaction [the compound results in increased phosphorylation of STAT3 protein]] (PMID 31822346)
- [Vehicle Emissions results in increased abundance of the compound] which affects the expression of STAT3 mRNA (PMID 36877189)
- [Air Pollutants results in increased abundance of the compound] which results in decreased methylation of STAT5A gene (PMID 36442402)
- [Air Pollutants results in increased abundance of the compound] which results in increased expression of STAT5A mRNA (PMID 36442402)
- [Vehicle Emissions results in increased abundance of the compound] which results in decreased expression of STAT5A mRNA (PMID 36877189)
- [Air Pollutants results in increased abundance of the compound] which results in increased expression of STAT5B mRNA (PMID 38156290)
- [Vehicle Emissions results in increased abundance of the compound] which results in decreased expression of STAT6 mRNA (PMID 36877189)
- 2-methyl-2H-pyrazole-3-carboxylic acid (2-methyl-4-o-tolylazophenyl)amide inhibits the reaction [the compound results in decreased expression of STAU2 mRNA] (PMID 28655636)
- [Vehicle Emissions results in increased abundance of the compound] which results in decreased expression of STAU2 mRNA (PMID 36877189)
- [Air Pollutants results in increased abundance of the compound analog] which results in decreased expression of STC1 mRNA (PMID 38156290)
- [Air Pollutants results in increased abundance of the compound] which results in decreased expression of STC1 mRNA (PMID 38156290)
- 10-(6'-plastoquinonyl)decyltriphenylphosphonium inhibits the reaction [the compound results in increased expression of STC2 protein] (PMID 39393465)
- [Air Pollutants results in increased abundance of the compound analog] which results in increased expression of STC2 mRNA (PMID 38156290)
- [Air Pollutants results in increased abundance of the compound] which results in increased expression of STC2 mRNA (PMID 36685853, 38156290)
- [Air Pollutants results in increased abundance of the compound] which results in increased expression of STC2 protein (PMID 36685853)
- [[Gasoline co-treated with Ethanol] results in increased abundance of [the compound co-treated with Polycyclic Aromatic Hydrocarbons]] which results in increased expression of STC2 mRNA (PMID 29432896)
- [Gasoline results in increased abundance of [the compound co-treated with Polycyclic Aromatic Hydrocarbons]] which results in increased expression of STC2 mRNA (PMID 29432896)
- [Air Pollutants results in increased abundance of the compound analog] which results in increased expression of STEAP1 mRNA (PMID 38156290)
- [Air Pollutants results in increased abundance of the compound] which results in decreased expression of STEAP1 mRNA (PMID 37586242)
- [Vehicle Emissions results in increased abundance of the compound] which results in increased expression of STEAP2 mRNA (PMID 36877189)
- [Air Pollutants results in increased abundance of the compound analog] which affects the expression of STEAP4 mRNA (PMID 38156290)

Compound: Particulate Matter (MeSH D052638)
